Curated chemical-gene interactions, Comparative Toxicogenomics Database
Organism: Cricetulus griseus

The compound results in decreased activity of protein:
- PAM (PMID 16704972)

Interactions in context:
- the compound inhibits the reaction [sodium chromate(VI) results in decreased activity of GSR protein] (PMID 8396886)

Compound: 1,10-phenanthroline (MeSH C025205)
